MNXR164977: reaction in the MetaNetX namespace

Reaction: a [histone H4] N6-methyl-L-lysine-20 (MNXM1089759) + formaldehyde (MNXM1364673) + CO2 (MNXM13) + succinate (MNXM25) = a [histone H4] N6,N6-dimethyl-L-lysine-20 (MNXM1089760) + 2-oxoglutarate (MNXM1368744) + O2 (MNXM735438)
Mass and charge balanced.
Compounds:
- a [histone H4] N6-methyl-L-lysine-20 (MNXM1089759; metacycM:Histone-H4-K20m1), C7H15N2O*2, charge 1, SMILES [*]N[C@@H](CCCC[NH2+]C)C([*])=O
- formaldehyde (MNXM1364673; chebi:16842), CH2O, charge 0, SMILES [H]C([H])=O
- CO2 (MNXM13; chebi:16526), CO2, charge 0, SMILES O=C=O
- succinate (MNXM25; chebi:30031), C4H4O4, charge -2, SMILES O=C([O-])CCC(=O)[O-]
- a [histone H4] N6,N6-dimethyl-L-lysine-20 (MNXM1089760; metacycM:Histone-H4-K20m2), C8H17N2O*2, charge 1, SMILES [*]N[C@@H](CCCC[NH+](C)C)C([*])=O
- 2-oxoglutarate (MNXM1368744; chebi:16810), C5H4O5, charge -2, SMILES O=C([O-])CCC(=O)C(=O)[O-]
- O2 (MNXM735438; chebi:15379), O2, charge 0, SMILES O=O

The same reaction in each source database:
- MetaCyc RXN-20633: a [histone H4] N6,N6-dimethyl-L-lysine-20 + 2-oxoglutarate + dioxygen => a [histone H4] N6-methyl-L-lysine-20 + formaldehyde + succinate + CO2
